Phosphatidylglycerol biosynthesis in Yersinia pestis (strain Pestoides F)

Class: Phospholipid metabolism

Sub-pathway: phosphatidylglycerol from CDP-diacylglycerol
Step 1 of 2: CDP-diacylglycerol--glycerol-3-phosphate 3-phosphatidyltransferase, gene pgsA (YPDSF_1259), UniProt A4TK40, EC 2.7.8.5
  a CDP-1,2-diacyl-sn-glycerol + sn-glycerol 3-phosphate = a 1,2-diacyl-sn-glycero-3-phospho-(1'-sn-glycero-3'-phosphate) + CMP + H(+) [RHEA:12593]
  Location: Cell inner membrane; Multi-pass membrane protein
  Function: Catalyzes the conversion of cytidine diphosphate diacylglycerol (CDP-DG) and glycerol 3-phosphate into phosphatidylglycerol. Essential for the synthesis of anionic phospholipids, thereby playing a role in balancing the ratio of zwitterionic and anionic phospholipids, which is thought to be important for normal membrane function.
  Evidence for the pathway: by sequence model
